Relations of Homo sapiens STRIT1 in Comparative Toxicogenomics Database, through Pathway Commons

STRIT1 is affected by benzo[a]pyrene [PMID 32234424]; sunitinib [PMID 31533062].